MNXR155349: Creatine transport via proton symport reversible periplasm

Reaction: PMF (MNXM01) [side 1] + creatine (MNXM728947) [side 1] = PMF (MNXM01) [side 2] + creatine (MNXM728947) [side 2]
Mass and charge balanced. Transport between compartments.
Compounds:
- PMF (MNXM01; mnx:PMF), H, charge 1, SMILES [H+]
- creatine (MNXM728947; chebi:57947), C4H9N3O2, charge 0, SMILES CN(CC(=O)[O-])C(N)=[NH2+]

The same reaction in each source database:
- BiGG CREATtpp (Creatine transport via proton symport reversible periplasm): H+ [cytosol] + Creatine cytosol [cytosol] = H+ [periplasm] + Creatine cytosol [periplasm]
